# G3UWA8
Organism: Mus musculus

Ligands in cell-cell communication lists:
1. Qrfp (Orexigenic neuropeptide QRFP): listed by OmniPath ligrecextra; stimulation; PMID 12714592, 23396314, 14657341, 16500002, 25386115